Pathway figure: Proteomics-Based Systems Biology Modeling of Bovine Germinal Vesicle Stage Oocyte and Cumulus Cell Interaction
Paper: Proteomics-Based Systems Biology Modeling of Bovine Germinal Vesicle Stage Oocyte and Cumulus Cell Interaction. Divyaswetha Peddinti, et al. PLoS One. 2010;5(6):e11240. PMC2888582, F6
Candidate Homo sapiens genes, from OCR of the figure and alias matching: ACR, RHOA, VTN, GNB1, RAB21, GNG5, ITGA2, DPYSL2, HSPG2, MYL12A, ACTA2, CFL2, VIM, EGFR, VCAM1, CTNNB1, EPHA2, HIF1A, VDAC3, VANGL1, ANXA1, YWHAB, JUP, CCND1, APOH, TPM2, SMAD2, GDF9, ALOX12, LRPAP1, ITGB2, CD9, TPM3, ACTN4, TFRC, CALR, GNPNAT1, ACTR3, C3, IGF2R, ITGAV, POSTN, PRSS3, BCAP31, PNN, PROX2

Caption: Network generated with proteins involved in cell-to-cell signaling biological process using Ingenuity Pathway Analysis (IPA) as described in . Each node represents a protein; proteins in shaded nodes were found in either GV oocyte or cumulus cell or both (see ). Proteins in red and green nodes were higher and lower, respectively, in cumulus cells compared with GV oocytes.
